Organism: Maricaulis maris (strain MCS10) (Caulobacter maris)

Sub-pathway: glycine from L-serine
Step 1 of 1: Serine hydroxymethyltransferase, gene glyA (Mmar10_1537), UniProt Q0APF8, EC 2.1.2.1
  (6R)-5,10-methylene-5,6,7,8-tetrahydrofolate + glycine + H2O = (6S)-5,6,7,8-tetrahydrofolate + L-serine [RHEA:15481]
  Cofactors: pyridoxal 5'-phosphate
  Location: Cytoplasm
  Evidence for the pathway: by sequence model

Pathway: glycine biosynthesis (amino-acid biosynthesis) in Maricaulis maris (strain MCS10) (Caulobacter maris).
